Methanogenesis

51 reactions in ModelSEED biochemistry, ordered through shared intermediates.

1. acetyl-CoA:phosphate acetyltransferase (rxn00173): Phosphate + Acetyl-CoA <=> CoA + Acetylphosphate. EC 2.3.1.8; dG'0 2.9 +/- 0.2 kcal/mol (openTECR)
2. ATP:acetate phosphotransferase (rxn00225): ATP + Acetate <=> ADP + Acetylphosphate. EC 2.7.2.1, 2.7.2.15; dG'0 3.2 +/- 0.4 kcal/mol (openTECR)
3. 5,10-Methenyltetrahydromethanopterin 10-hydrolase (decyclizing) (rxn02480): H2O + 5,10-Methenyltetrahydromethanopterin <=> H+ + 5-Formyl-H4MPT. EC 3.5.4.27
4. hydrogen:N5,N10-methenyltetraydromethanopterin oxidoreductase (rxn06696): 5,10-Methenyltetrahydromethanopterin + H2 <=> H+ + 5,10-Methylenetetrahydromethanopterin. EC 1.12.98.2
5. 5-Methyl-5,6,7,8-tetrahydromethanopterin:2-mercaptoethanesulfonate 2-methyltransferas (rxn03020): CoM + 5-Methyl-H4MPT => H4MPT + Methyl CoM. EC 2.1.1.86
6. 2-(Methylthio)ethanesulfonate:N-(7-thioheptanoyl)-3-O-phosphothreonine S-(2-sulfoethyl)thiotransferase (rxn03127): Methyl CoM + HTP <=> Methane + CoM-S-S-CoB. EC 2.8.4.1
7. carbon-monoxide dehydrogenase (ferredoxin) (rxn17208): H2O + CO + Oxidized-ferredoxins <=> CO2 + 3 H+ + Reduced-ferredoxins. EC 1.2.7.4
8. formylmethanofuran-tetrahydromethanopterin formyltransferase (rxn17445): H+ + H4MPT + Formyl-methanofurans <=> 5-Formyl-H4MPT + Methanofurans. EC 2.3.1.101
9. FTRMBARK-RXN.c (rxn19735): 5-formyl-H4SPT + Methanofurans <=> H+ + tetrahydrosarcinapterin + Formyl-methanofurans. EC 2.3.1.-
10. formylmethanofuran:(acceptor) oxidoreductase (rxn19729): H2O + Acceptor + Formyl-methanofurans <=> CO2 + 4 H+ + Donor-H2 + Methanofurans. EC 1.2.99.5
11. acetyl-CoA:corrinoid protein O-acetyltransferase (rxn19033): Acetyl-CoA + Corrinoid-Fe-S-proteins <=> CoA + CO + Methylated-corrinoid-Fe-S-Proteins. EC 2.3.1.169
12. 5-methyltetrahydrosarcinapterin:corrinoid/iron-sulfur protein Co-methyltransferase (rxn23239): tetrahydrosarcinapterin + Methylated-corrinoid-Fe-S-Proteins <=> 5-Methyl-H4SPT + Corrinoid-Fe-S-proteins. EC 2.1.1.245
13. MERMBARK-RXN.c (rxn20187): 5-Methyl-H4SPT + Oxidized-Factor-F420 <=> 5,10-Methylene-H4SPT + Reduced-Factor-F420. EC 1.5.98.-, 1.5.99.-
14. MTDMBARK-RXN.c (rxn20214): H+ + 5,10-Methylene-H4SPT + Oxidized-Factor-F420 <=> methenyl-tetrahydrosarcinapterin + Reduced-Factor-F420. EC 1.5.99.-
15. MCHMBARK-RXN.c (rxn20184): H2O + methenyl-tetrahydrosarcinapterin <=> H+ + 5-formyl-H4SPT. EC 3.5.4.-
16. methylene-H4MPT reductase (rxn20192): 5-Methyl-H4MPT + Oxidized-Factor-F420 <=> 5,10-Methylenetetrahydromethanopterin + Reduced-Factor-F420. EC 1.5.98.2, 1.5.99.11
17. MTRMBARK-RXN.c (rxn20216): CoM + 5-Methyl-H4SPT => Methyl CoM + tetrahydrosarcinapterin. EC 2.1.1.-
18. unnamed reaction (rxn41845): tetrahydrosarcinapterin + Methylated-corrinoid-Fe-S-Proteins <=> H+ + 5-Methyl-H4SPT + MTAC. EC 2.1.1.245
19. methanol-corrinoid protein Co-methyltransferase (rxn24606): H+ + Methanol + MTAC <=> H2O + METHYL-MTAC. EC 2.1.1.90
20. [methyl-Co(III) methanol-specific corrinoid protein]:coenzyme M methyltransferase (rxn24607): CoM + METHYL-MTAC <=> H+ + Methyl CoM + MTAC. EC 2.1.1.246
21. unnamed reaction (rxn46111): Acetyl-CoA + 2 H+ + MTAC <=> CoA + CO + Methylated-corrinoid-Fe-S-Proteins. EC 2.3.1.169
22. unnamed reaction (rxn40505): H2O + CO + 2 Oxidized-ferredoxins <=> CO2 + 3 H+ + 2 Reduced-ferredoxins. EC 1.2.7.4
23. methylamine-corrinoid protein Co-methyltransferase (rxn24608): H+ + Methanamine + MtmC-Proteins <=> NH3 + Methylated-MtmC-Proteins. EC 2.1.1.248
24. [methyl-Co(III) methylamine-specific corrinoid protein]:coenzyme M methyltransferase (rxn24609): CoM + Methylated-MtmC-Proteins <=> H+ + Methyl CoM + MtmC-Proteins. EC 2.1.1.247
25. unnamed reaction (rxn44637): H+ + Methanamine + MtmC-Proteins <=> NH3. EC 2.1.1.248
26. dimethylamine-corrinoid protein Co-methyltransferase (rxn24610): H+ + (CH3)2NH + MtbC-Proteins <=> Methanamine + Methylated-MtbC-Proteins. EC 2.1.1.249
27. RXN-8101.c (rxn24611): CoM + Methylated-MtbC-Proteins <=> H+ + Methyl CoM + MtbC-Proteins. EC 2.1.1.247
28. unnamed reaction (rxn43513): H+ + (CH3)2NH + MtbC-Proteins <=> Methanamine. EC 2.1.1.249
29. trimethylamine-corrinoid protein Co-methyltransferase (rxn24612): H+ + (CH3)3N + MttC-Proteins <=> (CH3)2NH + Methylated-MttC-Proteins. EC 2.1.1.250
30. RXN-8103.c (rxn24613): CoM + Methylated-MttC-Proteins <=> H+ + Methyl CoM + MttC-Proteins. EC 2.1.1.247
31. unnamed reaction (rxn45673): H+ + (CH3)3N + MttC-Proteins <=> (CH3)2NH. EC 2.1.1.250
32. RXN-8125.c (rxn24637): H+ + Methyl sulfide + MtsB-Proteins <=> MTTL + Methylated-MtsB-Proteins. EC 2.1.1.251
33. RXN-8126.c (rxn24638): CoM + Methylated-MtsB-Proteins <=> H+ + Methyl CoM + MtsB-Proteins. EC 2.1.1.251
34. RXN-8128.c (rxn24639): MTTL + MtsB-Proteins <=> H2S + Methylated-MtsB-Proteins. EC 2.1.1.251
35. unnamed reaction (rxn40598): CoM + Methylated-MtsB-Proteins <=> H+ + MtsB-Proteins. EC 2.1.1.251
36. RXN-8130.c (rxn24640): H+ + 3-Methylthiopropionate + MtsB-Proteins <=> 3-mercaptopropanoic acid + Methylated-MtsB-Proteins. EC 2.1.1.251
37. tetramethylammonium-corrinoid protein Co-methyltransferase (rxn24641): H+ + artilacer + MtqC-Proteins <=> (CH3)3N + Methylated-MtqC-Proteins. EC 2.1.1.252
38. [methyl-(Co(III) tetramethylammonium-specific corrinoid protein]:coenzyme M methyltransferase (rxn24642): CoM + Methylated-MtqC-Proteins <=> H+ + Methyl CoM + MtqC-Proteins. EC 2.1.1.253
39. unnamed reaction (rxn44844): H+ + artilacer + MtqC-Proteins <=> (CH3)3N. EC 2.1.1.252
40. unnamed reaction (rxn41099): CoM + METHYL-MTAC <=> H+ + MTAC. EC 2.1.1.246
41. unnamed reaction (rxn46777): H+ + Methanol + MTAC <=> H2O
42. unnamed reaction (rxn43179): H+ + Methyl sulfide + MtsB-Proteins <=> MTTL
43. unnamed reaction (rxn45128): MTTL + MtsB-Proteins <=> H2S
44. unnamed reaction (rxn43485): H+ + 3-Methylthiopropionate + MtsB-Proteins <=> 3-mercaptopropanoic acid
45. unnamed reaction (rxn43895): CoM + Methylated-MtbC-Proteins <=> H+ + MtbC-Proteins. EC 2.1.1.247
46. unnamed reaction (rxn44838): H+ + H4MPT + Formyl-methanofurans <=> Methanofurans. EC 2.3.1.101
47. unnamed reaction (rxn45638): CoM + Methylated-MtqC-Proteins <=> H+ + MtqC-Proteins. EC 2.1.1.253
48. unnamed reaction (rxn45838): H4MPT => CoM + 5-Methyl-H4MPT. EC 2.1.1.86
49. unnamed reaction (rxn46853): CoM + Methylated-MtmC-Proteins <=> H+ + MtmC-Proteins
50. unnamed reaction (rxn46184): H2O + Formyl-methanofurans + 2 Oxidized-ferredoxins <=> CO2 + H+ + Methanofurans + 2 Reduced-ferredoxins. EC 1.2.7.12
51. unnamed reaction (rxn48375): CoM + Methylated-MttC-Proteins <=> H+ + MttC-Proteins

Classes: Anaerobic Respiration; ; Generation of Precursor Metabolite and Energy

Contains: acetate and ATP formation from acetyl-CoA I; methanogenesis from acetate; methanogenesis from dimethylamine; methanogenesis from dimethylsulfide; methanogenesis from H2 and CO2; methanogenesis from methanethiol; methanogenesis from methanol; methanogenesis from methylamine; methanogenesis from methylthiopropanoate; methanogenesis from tetramethylammonium; methanogenesis from trimethylamine; methyl-coenzyme M oxidation to CO2; methyl-coenzyme M reduction to methane; superpathway of methanogenesis